rx1 (ZFIN:ZDB-GENE-990415-236)
Organism: Danio rerio
Type: Gene Ontology causal activity model

Annotated activities:
- rx1 acts causally upstream of or within retina layer formation [PMID 19210961]
- rx1 acts causally upstream of or within neural retina development [PMID 19210961]
- rx1 acts causally upstream of or within camera-type eye photoreceptor cell differentiation [PMID 19210961]